MNXR204089: reaction in the MetaNetX namespace

Reaction: UDP-N-acetyl-alpha-D-galactosamine + alpha-L-fucose = UDP + (Gal)3 (GalNac)1 (Glc)1 (GlcNac)2 (LFuc)1 (Cer)1
Not balanced or not checked.
Compounds:
- UDP-N-acetyl-alpha-D-galactosamine (MNXM1100890; chebi:67138), C17H25N3O17P2, charge -2, SMILES CC(=O)N[C@H]1[C@@H](OP(=O)([O-])OP(=O)([O-])OC[C@H]2O[C@@H](N3C=CC(=O)NC3=O)[C@H](O)[C@@H]2O)O[C@H](CO)[C@H](O)[C@@H]1O
- alpha-L-fucose (MNXM1364298; chebi:42548), C6H12O5, charge 0, SMILES C[C@@H]1O[C@@H](O)[C@@H](O)[C@H](O)[C@@H]1O
- UDP (MNXM1102128; chebi:58223), C9H11N2O12P2, charge -3, SMILES O=C1C=CN([C@@H]2O[C@H](COP(=O)([O-])OP(=O)([O-])[O-])[C@@H](O)[C@H]2O)C(=O)N1
- (Gal)3 (GalNac)1 (Glc)1 (GlcNac)2 (LFuc)1 (Cer)1 (MNXM1563883; vmhM:acgalfucgalacglcgal14acglcgalgluside_hs), C73H125N4O42*, charge 0, SMILES [*]C(=O)N[C@@H](CO[C@@H]1O[C@H](CO)[C@@H](O[C@@H]2O[C@H](CO)[C@H](O)[C@H](O[C@@H]3O[C@H](CO)[C@@H](O[C@@H]4O[C@H](CO)[C@H](O)[C@H](O[C@@H]5O[C@H](CO)[C@@H](O[C@@H]6O[C@H](CO)[C@H](O)[C@H](O[C@H]7O[C@H](CO)[C@H](O)[C@H](O)[C@H]7NC(C)=O)[C@H]6O[C@@H]6O[C@@H](C)[C@@H](O)[C@@H](O)[C@@H]6O)[C@H](O)[C@H]5NC(C)=O)[C@H]4O)[C@H](O)[C@H]3NC(C)=O)[C@H]2O)[C@H](O)[C@H]1O)[C@H](O)/C=C/CCCCCCCCCCCCC

The same reaction in each source database:
- VMH ABO6g: UDP-N-acetyl-D-galactosamine(2-) + VI2Fuc-nLc6 => h + UDP + (Gal)3 (GalNac)1 (Glc)1 (GlcNac)2 (LFuc)1 (Cer)1
- VMH HMR_0902: UDP-N-acetyl-D-galactosamine(2-) + VI2Fuc-nLc6 => UDP + (Gal)3 (GalNac)1 (Glc)1 (GlcNac)2 (LFuc)1 (Cer)1
